Automatic matches of the figure's words to Homo sapiens gene names (unchecked): MAPKAPK2, ELK1, MBP, IRAK1, IRAK2, IL10, IL1R1, TAB1, MYD88, TRAF6, IL1B, IRAK4, TAB2, TOLLIP, TAB3, IRF7, IL1RAP

Caption: A. Overall distribution of experimental and predicted complexes on the pathway. Dark blue interactions represent the experimentally determined complex structures in the PDB, red interactions represent the predicted complexes with predicted binding energies lower than −10 energy units and yellow interactions represent the interactions for which neither experimental nor computational data exists. B. Predicted structures (Template PDB code+Target PDB codes+Energy value): IL1α-IL1R1 (1itbAB 2l5x 4depB −71.92); IL1α-IL1RAP (1itbAB 2l5x 4depC −49.25); IL1R1-MYD88 (1gylAB IL1R1 (model) 2z5v −23.8); IL1R1-TOLLIP (1oh0AB IL1R1 (model) 1wgl −18.85); IL1RAP-MYD88 (1p65AB IL1RAP (model) 2z5v −31.72); MYD88-TOLLIP (1yrlAC 3mopA 1wgl −11.04); MYD88-TRAF6 (1vjlAB 2js7 1lb6 −37.01); TRAF6-IRF7 (1g861 3hct −25.83). The blue color represents the proteins that precede its partners in the information flow.
Paper: The Structural Pathway of Interleukin 1 (IL-1) Initiated Signaling Reveals Mechanisms of Oncogenic Mutations and SNPs in Inflammation and Cancer. Saliha Ece Acuner Ozbabacan, et al. PLoS Comput Biol. 2014 Feb;10(2):e1003470. PMC3923659, F3
Pathway figure: Structural Pathway of Interleukin 1 (IL-1) Initiated Signaling Reveals Mechanisms of Oncogenic Mutations and SNPs in Inflammation and Cancer
